NR1I2: innate immunity interactions
Curated in InnateDB. Organism: Homo sapiens.

Chek1 physically associates with NR1I2 (physical association). anti tag coimmunoprecipitation, epithelial cell, osteosarcoma cell line, PMID 24356582
NR1I2 physically associates with NLRP3 gene (physical association). chromatin immunoprecipitation assay, endothelial cell, umbilical vein endothelial cell line, PMID 25202020